MNXR113282: androstenedione:acceptor Delta1-oxidoreductase

Reaction: Reduced acceptor (MNXM1102419) + androsta-1,4-diene-3,17-dione (MNXM3538) = androst-4-ene-3,17-dione (MNXM730402) + Acceptor (MNXM8975)
Not balanced or not checked.
Compounds:
- Reduced acceptor (MNXM1102419; keggC:C00030)
- androsta-1,4-diene-3,17-dione (MNXM3538; chebi:40799), C19H24O2, charge 0, SMILES C[C@]12C=CC(=O)C=C1CC[C@@H]1[C@@H]2CC[C@]2(C)C(=O)CC[C@@H]12
- androst-4-ene-3,17-dione (MNXM730402; chebi:16422), C19H26O2, charge 0, SMILES C[C@]12CCC(=O)C=C1CC[C@@H]1[C@@H]2CC[C@]2(C)C(=O)CC[C@@H]12
- Acceptor (MNXM8975; keggC:C00028)
EC numbers: 1.3.99.4 (3-oxosteroid 1-dehydrogenase)

The same reaction in each source database:
- KEGG R09884 (androstenedione:acceptor Delta1-oxidoreductase): Androstenedione + Acceptor <=> Androsta-1,4-diene-3,17-dione + Reduced acceptor
